glycylsarcosine
Rattus norvegicus, Comparative Toxicogenomics Database, MeSH C004194

Interactions in context:
- SLC15A1 protein affects the transport of glycylsarcosine (PMID 21240898, 21341280)
- benazepril inhibits the reaction [SLC15A2 protein results in increased uptake of glycylsarcosine] (PMID 18713951)
- Cilazapril inhibits the reaction [SLC15A2 protein results in increased uptake of glycylsarcosine] (PMID 18713951)
- Fosinopril inhibits the reaction [SLC15A2 protein results in increased uptake of glycylsarcosine] (PMID 18713951)
- moexipril inhibits the reaction [SLC15A2 protein results in increased uptake of glycylsarcosine] (PMID 18713951)
- Perindopril inhibits the reaction [SLC15A2 protein results in increased uptake of glycylsarcosine] (PMID 18713951)
- quinaprilat inhibits the reaction [SLC15A2 protein results in increased uptake of glycylsarcosine] (PMID 18713951)
- Quinapril inhibits the reaction [SLC15A2 protein results in increased uptake of glycylsarcosine] (PMID 18713951)
- Ramipril inhibits the reaction [SLC15A2 protein results in increased uptake of glycylsarcosine] (PMID 18713951)
- SLC15A2 protein results in increased transport of glycylsarcosine (PMID 10824137)
- SLC15A2 protein results in increased uptake of glycylsarcosine (PMID 18713951)
- spirapril inhibits the reaction [SLC15A2 protein results in increased uptake of glycylsarcosine] (PMID 18713951)
- trandolapril inhibits the reaction [SLC15A2 protein results in increased uptake of glycylsarcosine] (PMID 18713951)
- Valganciclovir inhibits the reaction [SLC15A2 protein results in increased transport of glycylsarcosine] (PMID 10824137)
